Organisms with evidence: Penicillium chrysogenum
Source: MetaCyc
The source copy stores no step order; order and directions below are inferred from shared metabolites.

Steps:
1. L-tryptophan + L-histidine + 2 ATP => histidyltryptophyldiketopiperazine + 2 AMP + 2 diphosphate + 2 H+ (EC 6.3.2.-)
   enzyme: histidyltryptophyldiketopiperazine synthetase, gene not recorded
   enzyme: histidyltryptophyldiketopiperazine synthetase [Penicillium chrysogenum], encoded by roqA
2. histidyltryptophyldiketopiperazine + a reduced [NADPH-hemoprotein reductase] + oxygen => dehydrohistidyltryptophyldiketopiperazine + an oxidized [NADPH-hemoprotein reductase] + 2 H2O (EC 1.14.19.-)
   enzyme: histidyltryptophyldiketopiperazine oxidoreductase, gene not recorded (protein cytochrome P450 roquefortine oxidoreductase)
   enzyme: cytochrome P450 dependent histidyltryptophanyldiketopiperazine oxidoreductase [Penicillium chrysogenum], encoded by roqR
3. dehydrohistidyltryptophyldiketopiperazine + prenyl diphosphate => roquefortine C + diphosphate (EC 2.5.1.-)
   enzyme: dehydrohistidyltryptophyldiketopiperazine prenyltransferase, gene not recorded (protein roquefortine synthase)
   enzyme: dehydrohistidyltryptophyldiketopiperazine prenyltransferase [Penicillium chrysogenum], encoded by roqD
4. histidyltryptophyldiketopiperazine + prenyl diphosphate => roquefortine D + diphosphate (EC 2.5.1.-)
   enzyme: histidyltryptophyldiketopiperazine prenyltransferase, gene not recorded (protein roquefortine synthase)
   enzyme: histidyltryptophyldiketopiperazine prenyltransferase [Penicillium chrysogenum], encoded by roqD
   follows step 1
5. roquefortine D + a reduced [NADPH-hemoprotein reductase] + oxygen => roquefortine C + an oxidized [NADPH-hemoprotein reductase] + 2 H2O (EC 1.14.19.-)
   enzyme: roquefortine D oxidoreductase, gene not recorded (protein cytochrome P450 roquefortine oxidoreductase)
   enzyme: cytochrome P450 dependent roquefortine D oxidoreductase [Penicillium chrysogenum], encoded by roqR
6. roquefortine C + a reduced [NADPH-hemoprotein reductase] + oxygen => N1-hydroxy-roquefortine C + an oxidized [NADPH-hemoprotein reductase] + H2O (EC 1.14.14.-)
   enzyme: roquefortine C monooxygenase, gene not recorded (protein roquefortine monooxygenase)
   enzyme: roquefortine C monooxygenase [Penicillium chrysogenum], encoded by roqM
   follows step 3
7. N1-hydroxy-roquefortine C + a reduced [NADPH-hemoprotein reductase] + oxygen => roquefortine L + an oxidized [NADPH-hemoprotein reductase] + 2 H2O (EC 1.14.14.-)
   enzyme: N1-hydroxy-roquefortine C monooxygenase, gene not recorded (protein roquefortine monooxygenase)
   enzyme: N1-hydroxy-roquefortine C monooxygenase [Penicillium chrysogenum], encoded by roqM
8. roquefortine L + a reduced [NADPH-hemoprotein reductase] + oxygen => glandicoline B + an oxidized [NADPH-hemoprotein reductase] + H2O (EC 1.14.14.-)
   enzyme: roquefortine L monooxygenase, gene not recorded (protein cytochrome P450 glandicoline/roquefortine monooxygenase)
   enzyme: roquefortine L monooxygenase [Penicillium chrysogenum], encoded by roqO
9. roquefortine C + 2 oxygen + 2 reduced [NADPH-hemoprotein reductase] => glandicoline A + 3 H2O + 2 oxidized [NADPH-hemoprotein reductase] (EC 1.14.14.-)
   enzyme: roquefortine C monooxygenase, gene not recorded (protein roquefortine monooxygenase)
   enzyme: roquefortine C monooxygenase [Penicillium chrysogenum], encoded by roqM
   follows step 3, 5
10. glandicoline A + a reduced [NADPH-hemoprotein reductase] + oxygen => glandicoline B + an oxidized [NADPH-hemoprotein reductase] + H2O (EC 1.14.14.-)
   enzyme: glandicoline A monooxygenase, gene not recorded (protein cytochrome P450 glandicoline/roquefortine monooxygenase)
   enzyme: glandicoline A monooxygenase [Penicillium chrysogenum], encoded by roqO
11. S-adenosyl-L-methionine + glandicoline B => meleagrin + S-adenosyl-L-homocysteine + H+ (EC 2.1.1.-)
   enzyme: glandicoline B O-methyltransferase, gene not recorded (protein roquefortine/glandicoline O- methyltransferase)
   enzyme: glandicoline B O-methyltransferase [Penicillium chrysogenum], encoded by roqN
   follows step 8
12. S-adenosyl-L-methionine + N1-hydroxy-roquefortine C => roquefortine F + S-adenosyl-L-homocysteine + H+ (EC 2.1.1.-)
   enzyme: N1-hydroxy-roquefortine C O-methyltransferase, gene not recorded (protein roquefortine/glandicoline O- methyltransferase)
   enzyme: N1-hydroxy-roquefortine C O-methyltransferase [Penicillium chrysogenum], encoded by roqN
   follows step 6
13. roquefortine F + a reduced [NADPH-hemoprotein reductase] + oxygen => neoxaline + an oxidized [NADPH-hemoprotein reductase] + H2O (EC 1.14.14.-)
   enzyme: roquefortine F monooxygenase, gene not recorded (protein cytochrome P450 glandicoline/roquefortine monooxygenase)
   enzyme: roquefortine F monooxygenase [Penicillium chrysogenum], encoded by roqO

Genes (6): roqA, roqR, roqD, roqM, roqO, roqN

This is the pathway superpathway of roquefortine, meleagrin and neoxaline biosynthesis

Identifier: PWY-7609
Pathway class: Alkaloid Biosynthesis
Sub-pathways: roquefortine C biosynthesis; meleagrin biosynthesis; neoxaline biosynthesis
Expected taxonomic range: Fungi
